MNXR164184: L-proline--[L-prolyl-carrier protein] ligase

Reaction: an L-prolyl-[peptidyl-carrier protein] + diphosphate + AMP = a holo-[L-prolyl-carrier protein] + L-proline + ATP
Mass and charge balanced.
Compounds:
- an L-prolyl-[peptidyl-carrier protein] (MNXM1089803; metacycM:Peptidyl-Carrier-Protein-L-proline), C19H33N4O9PS*2, charge 0, SMILES [*]N[C@@H](COP(=O)([O-])OCC(C)(C)[C@@H](O)C(=O)NCCC(=O)NCCSC(=O)[C@@H]1CCC[NH2+]1)C([*])=O
- diphosphate (MNXM11; chebi:33019), HO7P2, charge -3, SMILES [H]OP(=O)([O-])OP(=O)([O-])[O-]
- AMP (MNXM728294; chebi:456215), C10H12N5O7P, charge -2, SMILES NC1=NC=NC2=C1N=CN2[C@@H]1O[C@H](COP(=O)([O-])[O-])[C@@H](O)[C@H]1O
- a holo-[L-prolyl-carrier protein] (MNXM1089878; metacycM:holo-Prolyl-carrier-proteins), C14H25N3O8PS*2, charge -1, SMILES [*]N[C@@H](COP(=O)([O-])OCC(C)(C)[C@@H](O)C(=O)NCCC(=O)NCCS)C([*])=O
- L-proline (MNXM114; chebi:60039), C5H9NO2, charge 0, SMILES O=C([O-])[C@@H]1CCC[NH2+]1
- ATP (MNXM3; chebi:30616), C10H12N5O13P3, charge -4, SMILES NC1=NC=NC2=C1N=CN2[C@@H]1O[C@H](COP(=O)([O-])OP(=O)([O-])OP(=O)([O-])[O-])[C@@H](O)[C@H]1O
EC numbers: 6.2.1.53 (L-proline--[L-prolyl-carrier protein] ligase)

The same reaction in each source database:
- MetaCyc RXN-19068: L-proline + a holo-[L-prolyl-carrier protein] + ATP => an L-prolyl-[peptidyl-carrier protein] + AMP + diphosphate
